35 reactions in ModelSEED biochemistry, ordered through shared intermediates.

1. L-tyrosine:2-oxoglutarate aminotransferase (rxn00527): 2-Oxoglutarate + L-Tyrosine <=> L-Glutamate + p-hydroxyphenylpyruvate. EC 2.6.1.1, 2.6.1.5, 2.6.1.57, 2.6.1.9; dG'0 0.1 +/- 0.0 kcal/mol (openTECR)
2. R06757 (rxn04578): DMAPP + p-hydroxyphenylpyruvate => PPi + 3-Dimethylallyl-4-hydroxyphenylpyruvate. EC 2.5.1.111
3. R06758 (rxn04579): O2 + 3-Dimethylallyl-4-hydroxyphenylpyruvate => CO2 + 3-Dimethylallyl-4-hydroxymandelic acid. EC 1.13.11.83
4. R06759 (rxn04580): O2 + 3-Dimethylallyl-4-hydroxymandelic acid => H2O + CO2 + 3-Dimethylallyl-4-hydroxybenzoate. EC 1.13.12.23
5. 3-dimethylallyl-4-hydroxybenzoate:3-amino-4,7-dihydroxycoumarin ligase (AMP-forming) (rxn40247): ATP + 3-Dimethylallyl-4-hydroxybenzoate + 3-Amino-4,7-dihydroxycoumarin <=> PPi + AMP + 8-Demethylnovobiocic acid. EC 6.3.1.15
6. S-adenosyl-L-methionine:8-demethylnovobiocic acid C8-methyltransferase (rxn40248): S-Adenosyl-L-methionine + 8-Demethylnovobiocic acid <=> S-Adenosyl-homocysteine + H+ + Novobiocic acid. EC 2.1.1.284
7. R06770 (rxn04586): Novobiocic acid + dTDP-5-dimethyl-L-lyxose => H+ + dTDP + Desmethyldescarbamoylnovobiocin. EC 2.4.1.302; dG'0 -21.0 +/- 0.7 kcal/mol (eQuilibrator)
8. R06771 (rxn04587): S-Adenosyl-L-methionine + Desmethyldescarbamoylnovobiocin <=> S-Adenosyl-homocysteine + H+ + Descarbamoylnovobiocin. EC 2.1.1.285
9. R06772 (rxn04588): Carbamoylphosphate + Descarbamoylnovobiocin => Phosphate + Novobiocin. EC 2.1.3.12
10. Prephenate:NAD+ oxidoreductase(decarboxylating) (rxn01268): NAD + Prephenate => NADH + CO2 + p-hydroxyphenylpyruvate. EC 1.3.1.12
11. R06773 (rxn04589): Chlorobiocic acid + dTDP-5-dimethyl-L-lyxose => H+ + dTDP + Novclobiocin 105. dG'0 -20.8 +/- 0.7 kcal/mol (eQuilibrator)
12. R06774 (rxn04590): S-Adenosyl-L-methionine + Novclobiocin 105 <=> S-Adenosyl-homocysteine + H+ + Novclobiocin 104
13. R06775 (rxn07167): Novclobiocin 104 + 5-Methyl-pyrrole-2-carboxyl-[pcp] <=> Clorobiocin
14. R06777 (rxn04592): ATP + 3-Amino-4,7-dihydroxy-8-methylcoumarin + 3-Methylpyrrole-2,4-dicarboxylic acid <=> PPi + AMP + Coumeroic acid
15. R06778 (rxn04593): ATP + 3-Amino-4,7-dihydroxy-8-methylcoumarin + Coumeroic acid <=> PPi + AMP + Coumermic acid
16. R06767 (rxn04584): 2 S-Adenosyl-L-methionine + Coumermic acid + 2 dTDP-5-dimethyl-L-lyxose <=> 2 S-Adenosyl-homocysteine + 4 H+ + 2 dTDP + Coumermycin D
17. R06768 (rxn07166): Coumermycin D + 2 5-Methyl-pyrrole-2-carboxyl-[pcp] <=> Coumermycin
18. R06746 (rxn07150): ATP + L-Proline <=> PPi + AMP + L-Prolyl-[pcp]
19. R06747 (rxn07151): FAD + L-Prolyl-[pcp] <=> H+ + FADH2 + 2-Pyrroline-2-carboxyl-[pcp]
20. R06748 (rxn07152): 2-Pyrroline-2-carboxyl-[pcp] <=> 2 H+ + Pyrrole-2-carboxyl-[pcp]
21. unnamed reaction (rxn39767): Coumermycin D + 2 Pyrrole-2-carboxyl-[pcp] <=> Coumermycin
22. R06751 (rxn07154): ATP + L-Tyrosine <=> PPi + AMP + L-Tyrosyl-[pcp]
23. R06752 (rxn07155): O2 + 2 H+ + L-Tyrosyl-[pcp] <=> H2O + beta-Hydroxy-L-tyrosyl-[pcp]
24. R06753 (rxn07156): beta-Hydroxy-L-tyrosyl-[pcp] <=> 3 H+ + beta-Keto-L-tyrosyl-[pcp]
25. R06764 (rxn07163): beta-Keto-L-tyrosyl-[pcp] <=> 2-Hydroxy-beta-keto-L-tyrosyl-[pcp]
26. R06765 (rxn07164): 2-Hydroxy-beta-keto-L-tyrosyl-[pcp] <=> 3-Amino-4,7-dihydroxycoumarin
27. R06766 (rxn07165): 3-Amino-4,7-dihydroxycoumarin <=> 3-Amino-4,7-dihydroxy-8-chlorocoumarin
28. unnamed reaction (rxn39769): Chlorobiocic acid => 3-Dimethylallyl-4-hydroxybenzoate + 3-Amino-4,7-dihydroxy-8-chlorocoumarin
29. R06762 (rxn04581): 3-Dimethylallyl-4-hydroxybenzaldehyde => 3-Dimethylallyl-4-hydroxyphenylpyruvate
30. R06763 (rxn04582): 3-Dimethylallyl-4-hydroxybenzaldehyde => 3-Dimethylallyl-4-hydroxybenzoate
31. R06760 (rxn07161): beta-Hydroxy-L-tyrosyl-[pcp] <=> 3-Dimethylallyl-beta-hydroxy-L-tyrosyl-[pcp]
32. R06761 (rxn07162): 3-Dimethylallyl-beta-hydroxy-L-tyrosyl-[pcp] <=> 3-Dimethylallyl-4-hydroxybenzaldehyde
33. unnamed reaction (rxn39768): Novclobiocin 104 + Pyrrole-2-carboxyl-[pcp] <=> Clorobiocin
34. unnamed reaction (rxn39770): ATP + 3-Amino-4,7-dihydroxycoumarin + 3-Methylpyrrole-2,4-dicarboxylic acid <=> PPi + AMP + 5-[[(4,7-Dihydroxy-2-oxo-2H-1-benzopyran-3-yl)amino]carbonyl]-4-methyl-1H-pyrrole-3-carboxylate
35. unnamed reaction (rxn39771): ATP + 2 S-Adenosyl-L-methionine + 3-Amino-4,7-dihydroxycoumarin + 5-[[(4,7-Dihydroxy-2-oxo-2H-1-benzopyran-3-yl)amino]carbonyl]-4-methyl-1H-pyrrole-3-carboxylate => PPi + AMP + 2 S-Adenosyl-homocysteine + 2 H+ + Coumermic acid

Name of this KEGG pathway: Novobiocin biosynthesis
Contained in: Biosynthesis of secondary metabolites